MNXR198831: Undecaprenyl diphosphate synthase

Reaction: 8 diphosphate + di-trans,octa-cis-undecaprenyl diphosphate = (2E,6E)-farnesyl diphosphate + 8 isopentenyl diphosphate
Mass and charge balanced.
EC numbers: 2.5.1.31 (ditrans,polycis-undecaprenyl-diphosphate synthase [(2E,6E)-farnesyl-diphosphate specific])

The same reaction in each source database:
- MetaCyc RXN-8999: (2E,6E)-farnesyl diphosphate + 8 3-methylbut-3-en-1-yl diphosphate => di-trans,octa-cis-undecaprenyl diphosphate + 8 diphosphate
- Rhea 27551: 8 isopentenyl diphosphate + (2E,6E)-farnesyl diphosphate = di-trans,octa-cis-undecaprenyl diphosphate + 8 diphosphate
- ModelSEED rxn09345 (Undecaprenyl diphosphate synthase; UDCPDPS): 8 Isopentenyldiphosphate + Farnesyldiphosphate = 8 PPi + 8 H+ + Bactoprenyl diphosphate
